Pathway figure: Mammalian O-mannosyl glycans: Biochemistry and glycopathology
Paper: Mammalian O-mannosyl glycans: Biochemistry and glycopathology. Tamao ENDO. Proc Jpn Acad Ser B Phys Biol Sci. 2019 Jan 11;95(1):39-51. PMC6395781, F1
Text mining of the figure suggests these Homo sapiens genes: POMT1, POMT2, POMGNT2, B3GALNT2, POMGNT1, POMK, FKTN, FKRP, B4GAT1
Text mining of the figure suggests these Mus musculus genes: Pomt1, Pomt2, Pomgnt2, B3galnt2, Pomgnt1, Pomk, Fktn, Fkrp, B4gat1, pk

Caption: Biosynthetic pathway of core M1, core M2, and core M3 O-Man glycans in the ER and Golgi. GalNAc, N-acetylgalactosamine; GlcNAc, N-acetylglucosamine; Man, mannose; GlcA, glucuronic acid; Rbo5P, ribitol-5-phosphate; Xyl, xylose; PO4, phosphate; POMT1, protein O-mannosyltransferase 1; POMT2, protein O-mannosyltransferase 2; B3GALNT2, β-1,3-N-acetylgalactosaminyltransferase 2; B4GAT1, β-1,4-glucuronosyltransferase 1; Dol-P-Man, dolichol-phosphate-mannose; FKTN, fukutin; FKRP, fukutin-related protein; GNT-IX(VB), β-1,6-N-acetylglucosaminyltransferase IX(VB); LARGE, acetylglucosaminyltransferase-like; POMGNT1, protein O-linked mannose β-1,2-N-acetylglucosaminyltransferase 1; POMGNT2, protein O-linked mannose β-1,4-N-acetylglucosaminyltransferase 2; POMK, protein O-mannose kinase; TMEM5 (RXYLT1), transmembrane protein 5 (Rbo5Pβ1,4-xylosyltransferase).
